A KEGG ortholog group

Pathways
  Endocytosis (map04144)

Diseases
  Parkinson disease (H00057)

Functional classification
  KEGG Orthology (KO) > Brite Hierarchies > Protein families: genetic information processing > Spliceosome
  KEGG Orthology (KO) > Brite Hierarchies > Protein families: genetic information processing > Chaperones and folding catalysts
  KEGG Orthology (KO) > Brite Hierarchies > Protein families: genetic information processing > Membrane trafficking
  Spliceosome > Other splicing related proteins > Spliceosome associated proteins (SAPs) > Other SAPs
  Chaperones and folding catalysts > Heat shock proteins > HSP40 / DNAJ
  Membrane trafficking > Endocytosis > Clathrin-mediated endocytosis > Other core components

Name of this ortholog: DnaJ homolog subfamily C member 6
KEGG ortholog K09526
Symbol: DNAJC6

Genes in model organisms
  Homo sapiens (human): DNAJC6
  Mus musculus (house mouse): Dnajc6
  Rattus norvegicus (rat): Dnajc6
  Danio rerio (zebrafish): dnajc6

References
  Fotin A et al. Structure of an auxilin-bound clathrin coat and its implications for the mechanism of uncoating. Nature 432:649-53 (2004) doi:10.1038/nature03078
